Organism: Homo sapiens
Category: Metabolic

Proteins
Solute carrier organic anion transporter family member 1B1 (SLCO1B1, Q9Y6L6)

Compounds and other labels in the diagram
Liver

Description
Triclocarban is a drug that is not metabolized by the human body as determined by current research and biotransformer analysis. Triclocarban passes through the liver and is then excreted from the body mainly through the kidney.

References
PMID 29126136, PMID 10358072, PMID 10601278, PMID 10644574

Pathway: Triclocarban Drug Metabolism (SMP0130764, PW132432)